Curated chemical-gene interactions, Comparative Toxicogenomics Database
Organism: organism not stated

Effects on cell and tissue processes:
- [[the compound co-treated with 1,2,3,5,6,7-hexahydroquinoxaline] results in increased oxidation of Glutathione] which results in increased glutathione derivative biosynthetic process (PMID 26165646)

Compound: 2,3,5,6,7,8-hexahydroquinoxaline (MeSH C539013)
